Reaction catalysed:
- glycerol + ATP = sn-glycerol 3-phosphate + ADP + H(+)
Rhea reactions: glycerol + ATP = sn-glycerol 3-phosphate + ADP + H(+) (RHEA:21644)
Pathways recorded on its proteins:
- Polyol metabolism; glycerol degradation via glycerol kinase pathway; sn-glycerol 3-phosphate from glycerol (443)

Swiss-Prot proteins (443 in 428 organisms):
- Acaryochloris marina (strain MBIC 11017): glpK (B0CB70)
- Acidiphilium cryptum (strain JF-5): glpK (A5G146)
- Acidovorax ebreus (strain TPSY) (Diaphorobacter sp. (strain TPSY)): glpK (B9MBT7)
- Acidovorax sp. (strain JS42): glpK (A1W309)
- Acinetobacter baylyi (strain ATCC 33305 / BD413 / ADP1): glpK (Q6FDN3)
- Aeromonas hydrophila subsp. hydrophila (strain ATCC 7966 / DSM 30187 / BCRC 13018 / CCUG 14551 / JCM 1027 / KCTC 2358 / NCIMB 9240 / NCTC 8049): glpK (A0KIT3)
- Aeromonas salmonicida (strain A449): glpK (A4SPA7)
- Afipia carboxidovorans (strain ATCC 49405 / DSM 1227 / KCTC 32145 / OM5) (Oligotropha carboxidovorans): glpK (B6JJF0)
- Agathobacter rectalis (strain ATCC 33656 / DSM 3377 / JCM 17463 / KCTC 5835 / VPI 0990) (Eubacterium rectale): glpK (C4ZGB4)
- Agrobacterium fabrum (strain C58 / ATCC 33970) (Agrobacterium tumefaciens (strain C58)): glpK (Q8U940)
- Albidiferax ferrireducens (strain ATCC BAA-621 / DSM 15236 / T118) (Rhodoferax ferrireducens): glpK (Q21S75)
- Alcanivorax borkumensis (strain ATCC 700651 / DSM 11573 / NCIMB 13689 / SK2): glpK (Q0VRN6)
- Aliivibrio fischeri (strain ATCC 700601 / ES114) (Vibrio fischeri): glpK (Q5E0Z0)
- Aliivibrio fischeri (strain MJ11) (Vibrio fischeri): glpK (B5ET10)
- Aliivibrio salmonicida (strain LFI1238) (Vibrio salmonicida (strain LFI1238)): glpK (B6ER09)
- Alkalilimnicola ehrlichii (strain ATCC BAA-1101 / DSM 17681 / MLHE-1): glpK (Q0A923)
- Alkaliphilus metalliredigens (strain QYMF): glpK (A6TKR6)
- Alkaliphilus oremlandii (strain OhILAs) (Clostridium oremlandii (strain OhILAs)): glpK (A8MG11)
- Alteromonas mediterranea (strain DSM 17117 / CIP 110805 / LMG 28347 / Deep ecotype): glpK (B4S2H6)
- Aquifex aeolicus (strain VF5): glpK (O66746)
- Arabidopsis thaliana (Mouse-ear cress): GLPK (Q9M8L4)
- Aromatoleum aromaticum (strain DSM 19018 / LMG 30748 / EbN1) (Azoarcus sp. (strain EbN1)): glpK (Q5P212)
- Azoarcus olearius: glpK (A1K962)
- Azorhizobium caulinodans (strain ATCC 43989 / DSM 5975 / JCM 20966 / LMG 6465 / NBRC 14845 / NCIMB 13405 / ORS 571): glpK (A8I8V7)
- Azotobacter vinelandii (strain DJ / ATCC BAA-1303): glpK (C1DHV0)
- Bacillus anthracis: glpK (Q81U58)
- Bacillus anthracis (strain A0248): glpK (C3P2T3)
- Bacillus anthracis (strain CDC 684 / NRRL 3495): glpK (C3LCY4)
- Bacillus cereus (strain 03BB102): glpK (C1EKE4)
- Bacillus cereus (strain AH187): glpK (B7HYU3)
- Bacillus cereus (strain AH820): glpK (B7JCV9)
- Bacillus cereus (strain ATCC 10987 / NRS 248): glpK (Q73CE0)
- Bacillus cereus (strain ATCC 14579 / DSM 31 / CCUG 7414 / JCM 2152 / NBRC 15305 / NCIMB 9373 / NCTC 2599 / NRRL B-3711): glpK (Q81GZ2)
- Bacillus cereus (strain B4264): glpK (B7HG04)
- Bacillus cereus (strain G9842): glpK (B7IKB1)
- Bacillus cereus (strain Q1): glpK (B9IT52)
- Bacillus cereus (strain ZK / E33L): glpK (Q63EX2)
- Bacillus cytotoxicus (strain DSM 22905 / CIP 110041 / 391-98 / NVH 391-98): glpK (A7GLY7)
- Bacillus licheniformis (strain ATCC 14580 / DSM 13 / JCM 2505 / CCUG 7422 / NBRC 12200 / NCIMB 9375 / NCTC 10341 / NRRL NRS-1264 / Gibson 46): glpK (Q65M11)
- Bacillus mycoides (strain KBAB4) (Bacillus weihenstephanensis): glpK (A9VI58)
- Bacillus subtilis (strain 168): glpK (P18157)
- Bacillus thuringiensis (strain Al Hakam): glpK (A0RAP3)
- Bacillus thuringiensis subsp. konkukian (strain 97-27): glpK (Q6HMD5)
- Bacillus velezensis (strain DSM 23117 / BGSC 10A6 / LMG 26770 / FZB42) (Bacillus amyloliquefaciens subsp. plantarum): glpK (A7Z2U3)
- Bdellovibrio bacteriovorus (strain ATCC 15356 / DSM 50701 / NCIMB 9529 / HD100): glpK (Q6MJQ2)
- Beijerinckia indica subsp. indica (strain ATCC 9039 / DSM 1715 / NCIMB 8712): glpK (B2IE09)
- Beutenbergia cavernae (strain ATCC BAA-8 / DSM 12333 / CCUG 43141 / JCM 11478 / NBRC 16432 / NCIMB 13614 / HKI 0122): glpK (C5C1C4)
- Bordetella bronchiseptica (strain ATCC BAA-588 / NCTC 13252 / RB50) (Alcaligenes bronchisepticus): glpK (Q7WF38)
- Bordetella parapertussis (strain 12822 / ATCC BAA-587 / NCTC 13253): glpK (Q7W3R1)
- Bordetella pertussis (strain Tohama I / ATCC BAA-589 / NCTC 13251): glpK (Q7VSU7)
- Borrelia duttonii (strain Ly): glpK (B5RL65)
- Borrelia garinii subsp. bavariensis (strain ATCC BAA-2496 / DSM 23469 / PBi) (Borreliella bavariensis): glpK (Q662C3)
- Borrelia hermsii (strain HS1 / DAH): glpK (B2RZV0)
- Borreliella afzelii (strain PKo) (Borrelia afzelii): glpK (Q0SNS0)
- Borreliella burgdorferi (strain ATCC 35210 / DSM 4680 / CIP 102532 / B31) (Borrelia burgdorferi): glpK (O51257)
- Borreliella burgdorferi (strain ZS7) (Borrelia burgdorferi): glpK (B7J1G9)
- Bos taurus (Bovine): GK5 (Q08D86), GK (Q0IID9)
- Brachyspira hyodysenteriae (strain ATCC 49526 / WA1): glpK (C0QVC0)
- Bradyrhizobium diazoefficiens (strain JCM 10833 / BCRC 13528 / IAM 13628 / NBRC 14792 / USDA 110): glpK (Q89UK6)
- Bradyrhizobium sp. (strain BTAi1 / ATCC BAA-1182): glpK (A5ES06)
- Bradyrhizobium sp. (strain ORS 278): glpK (A4YLX6)
- Brevibacillus brevis (strain 47 / JCM 6285 / NBRC 100599): glpK (C0Z5A8)
- Brucella anthropi (strain ATCC 49188 / DSM 6882 / CCUG 24695 / JCM 21032 / LMG 3331 / NBRC 15819 / NCTC 12168 / Alc 37) (Ochrobactrum anthropi): glpK (A6WXV2)
- Brucella canis (strain ATCC 23365 / NCTC 10854 / RM-666): glpK (A9MB89)
- Brucella melitensis biotype 1 (strain ATCC 23456 / CCUG 17765 / NCTC 10094 / 16M): glpK (Q8YBR2)
- Brucella ovis (strain ATCC 25840 / 63/290 / NCTC 10512): glpK (A5VUC1)
- Brucella suis (strain ATCC 23445 / NCTC 10510): glpK (A9WYC6)
- Brucella suis biovar 1 (strain 1330): glpK (Q8FWK8)
- Burkholderia ambifaria (strain ATCC BAA-244 / DSM 16087 / CCUG 44356 / LMG 19182 / AMMD) (Burkholderia cepacia (strain AMMD)): glpK (Q0BC36)
- Burkholderia ambifaria (strain MC40-6): glpK (B1YWB2)
- Burkholderia cenocepacia (strain HI2424): glpK (A0KAA1)
- Burkholderia multivorans (strain ATCC 17616 / 249): glpK (A9AFH2)
- Burkholderia orbicola (strain AU 1054): glpK (Q1BTT7)
- Burkholderia orbicola (strain MC0-3): glpK (B1JY43)
- Burkholderia pseudomallei (strain K96243): glpK (Q63X50)
- Burkholderia thailandensis (strain ATCC 700388 / DSM 13276 / CCUG 48851 / CIP 106301 / E264): glpK (Q2T0Z3)
- Burkholderia vietnamiensis (strain G4 / LMG 22486) (Burkholderia cepacia (strain R1808)): glpK (A4JHM8)
- Caenorhabditis elegans: R11F4.1 (Q21944)
- Caldanaerobacter subterraneus subsp. tengcongensis (strain DSM 15242 / JCM 11007 / NBRC 100824 / MB4) (Thermoanaerobacter tengcongensis): glpK (Q8R8J4)
- Carboxydothermus hydrogenoformans (strain ATCC BAA-161 / DSM 6008 / Z-2901): glpK (Q3AB25)
- Cereibacter sphaeroides (strain ATCC 17023 / DSM 158 / JCM 6121 / CCUG 31486 / LMG 2827 / NBRC 12203 / NCIMB 8253 / ATH 2.4.1.) (Rhodobacter sphaeroides): glpK (Q3J317)
- Cereibacter sphaeroides (strain ATCC 17025 / ATH 2.4.3) (Rhodobacter sphaeroides): glpK (A4WRT7)
- Cereibacter sphaeroides (strain ATCC 17029 / ATH 2.4.9) (Rhodobacter sphaeroides): glpK (A3PJB4)
- Cereibacter sphaeroides (strain KD131 / KCTC 12085) (Rhodobacter sphaeroides): glpK (B9KRP4)
- Chelativorans sp. (strain BNC1): glpK (Q11HY2)
- Chloroflexus aggregans (strain MD-66 / DSM 9485): glpK (B8GC51)
- Chloroflexus aurantiacus (strain ATCC 29364 / DSM 637 / Y-400-fl): glpK (B9LD34)
- Chloroflexus aurantiacus (strain ATCC 29366 / DSM 635 / J-10-fl): glpK (A9WJ21)
- Chromobacterium violaceum (strain ATCC 12472 / DSM 30191 / JCM 1249 / CCUG 213 / NBRC 12614 / NCIMB 9131 / NCTC 9757 / MK): glpK (Q7P1G2)
- Chromohalobacter israelensis (strain ATCC BAA-138 / DSM 3043 / CIP 106854 / NCIMB 13768 / 1H11) (Chromohalobacter salexigens): glpK (Q1QVQ3)
- Citrifermentans bemidjiense (strain ATCC BAA-1014 / DSM 16622 / JCM 12645 / Bem) (Geobacter bemidjiensis): glpK (B5EB79)
- Citrobacter koseri (strain ATCC BAA-895 / CDC 4225-83 / SGSC4696): glpK (A8AL00)
- Clavibacter michiganensis subsp. michiganensis (strain NCPPB 382): glpK (A5CS23)
- Clostridium acetobutylicum (strain ATCC 824 / DSM 792 / JCM 1419 / IAM 19013 / LMG 5710 / NBRC 13948 / NRRL B-527 / VKM B-1787 / 2291 / W): glpK (Q97JG4)
- Clostridium beijerinckii (strain ATCC 51743 / NCIMB 8052) (Clostridium acetobutylicum): glpK (A6M1Y8)
- Clostridium botulinum (strain 657 / Type Ba4): glpK (C3L254)
- Clostridium botulinum (strain ATCC 19397 / Type A): glpK (A7FX30)
- Clostridium botulinum (strain Alaska E43 / Type E3): glpK (B2V358)
- Clostridium botulinum (strain Eklund 17B / Type B): glpK (B2TN12)
- Clostridium botulinum (strain Hall / ATCC 3502 / NCTC 13319 / Type A): glpK (A5I5M0)
- Clostridium botulinum (strain Kyoto / Type A2): glpK (C1FUW6)
- Clostridium botulinum (strain Langeland / NCTC 10281 / Type F): glpK (A7GH02)
- Clostridium botulinum (strain Loch Maree / Type A3): glpK (B1KYK0)
- Clostridium botulinum (strain Okra / Type B1): glpK (B1IKJ7)
- Clostridium perfringens (strain 13 / Type A): glpK (Q8XHD3)
- Clostridium perfringens (strain ATCC 13124 / DSM 756 / JCM 1290 / NCIMB 6125 / NCTC 8237 / Type A): glpK (Q0TMA0)
- Clostridium perfringens (strain SM101 / Type A): glpK (Q0SQ01)
- Clostridium tetani (strain Massachusetts / E88): glpK1 (Q893Q3), glpK2 (Q891B8)
- Corynebacterium efficiens (strain DSM 44549 / YS-314 / AJ 12310 / JCM 11189 / NBRC 100395): glpK (Q8FLY8)
- Corynebacterium glutamicum (strain ATCC 13032 / DSM 20300 / JCM 1318 / BCRC 11384 / CCUG 27702 / LMG 3730 / NBRC 12168 / NCIMB 10025 / NRRL B-2784 / 534): glpK (Q8NLP9)
- Corynebacterium glutamicum (strain R): glpK (A4QHT1)
- Corynebacterium kroppenstedtii (strain DSM 44385 / JCM 11950 / CIP 105744 / CCUG 35717): glpK (C4LGQ3)
- Coxiella burnetii (strain Dugway 5J108-111): glpK (A9KCL1)
- Coxiella burnetii (strain RSA 331 / Henzerling II): glpK (A9NCY5)
- Coxiella burnetii (strain RSA 493 / Nine Mile phase I): glpK (Q83D14)
- Danio rerio (Zebrafish) (Brachydanio rerio): gk5 (A0JPE9)
- Dechloromonas aromatica (strain RCB): glpK (Q47ER3)
- Deinococcus radiodurans (strain ATCC 13939 / DSM 20539 / JCM 16871 / CCUG 27074 / LMG 4051 / NBRC 15346 / NCIMB 9279 / VKM B-1422 / R1): glpK (Q9RT38)
- Delftia acidovorans (strain DSM 14801 / SPH-1): glpK (A9BRV2)
- Desulfitobacterium hafniense (strain DSM 10664 / DCB-2): glpK (B8FXS7)
- Desulforamulus reducens (strain ATCC BAA-1160 / DSM 100696 / MI-1) (Desulfotomaculum reducens): glpK (A4J8E6)
- Desulfovibrio desulfuricans (strain ATCC 27774 / DSM 6949 / MB): glpK (B8J0H2)
- Dichelobacter nodosus (strain VCS1703A): glpK (A5EWH1)
- Dictyostelium discoideum (Social amoeba): gk (Q54VT8)
- Ectopseudomonas mendocina (strain ymp) (Pseudomonas mendocina): glpK (A4XXN1)
- Enterobacter sp. (strain 638): glpK (A4WG72)
- Enterococcus casseliflavus (Enterococcus flavescens): glpK (O34153)
- Enterococcus faecalis (strain ATCC 700802 / V583): glpK (O34154)
- Escherichia coli (strain 55989 / EAEC): glpK (B7LA23)
- Escherichia coli (strain ATCC 8739 / DSM 1576 / NBRC 3972 / NCIMB 8545 / WDCM 00012 / Crooks): glpK (B1IVF3)
- Escherichia coli (strain K12 / DH10B): glpK (B1XB92)
- Escherichia coli (strain K12 / MC4100 / BW2952): glpK (C5A093)
- Escherichia coli (strain K12): glpK (P0A6F3)
- Escherichia coli (strain SMS-3-5 / SECEC): glpK (B1LNM9)
- Escherichia coli O127:H6 (strain E2348/69 / EPEC): glpK (B7UNP6)
- Escherichia coli O139:H28 (strain E24377A / ETEC): glpK (A7ZUE0)
- Escherichia coli O157:H7: glpK (P0A6F4)
- Escherichia coli O157:H7 (strain EC4115 / EHEC): glpK (B5YZ64)
- Escherichia coli O17:K52:H18 (strain UMN026 / ExPEC): glpK (B7NFM3)
- Escherichia coli O45:K1 (strain S88 / ExPEC): glpK (B7MI58)
- Escherichia coli O6:H1 (strain CFT073 / ATCC 700928 / UPEC): glpK (Q8FBC3)
- Escherichia coli O6:K15:H31 (strain 536 / UPEC): glpK (Q0TAD8)
- Escherichia coli O7:K1 (strain IAI39 / ExPEC): glpK (B7NU81)
- Escherichia coli O8 (strain IAI1): glpK (B7M6X7)
- Escherichia coli O81 (strain ED1a): glpK (B7N2R7)
- Escherichia coli O9:H4 (strain HS): glpK (A8A731)
- Escherichia fergusonii (strain ATCC 35469 / DSM 13698 / CCUG 18766 / IAM 14443 / JCM 21226 / LMG 7866 / NBRC 102419 / NCTC 12128 / CDC 0568-73): glpK (B7LUS9)
- Francisella philomiragia subsp. philomiragia (strain ATCC 25017 / CCUG 19701 / FSC 153 / O#319-036): glpK (B0TWZ7)
- Francisella tularensis subsp. holarctica (strain FTNF002-00 / FTA): glpK (A7NE12)
- Francisella tularensis subsp. holarctica (strain LVS): glpK (Q2A1W9)
- Francisella tularensis subsp. holarctica (strain OSU18): glpK (Q0BKK9)
- Francisella tularensis subsp. mediasiatica (strain FSC147): glpK (B2SF32)
- Francisella tularensis subsp. novicida (strain ATCC 15482 / CCUG 33449 / U112): glpK (A0Q880)
- Francisella tularensis subsp. tularensis (strain FSC 198): glpK (Q14JU8)
- Francisella tularensis subsp. tularensis (strain SCHU S4 / Schu 4): glpK (Q5NIE5)
- Francisella tularensis subsp. tularensis (strain WY96-3418): glpK (A4IW85)
- Fusobacterium nucleatum subsp. nucleatum (strain ATCC 25586 / DSM 15643 / BCRC 10681 / CIP 101130 / JCM 8532 / KCTC 2640 / LMG 13131 / VPI 4355): glpK (Q8RHZ9)
- Gallus gallus (Chicken): GK5 (Q5ZMJ4)
- Geobacillus kaustophilus (strain HTA426): glpK (Q5L091)
- Geobacillus sp. (strain WCH70): glpK (C5DA06)
- Geobacter metallireducens (strain ATCC 53774 / DSM 7210 / GS-15): glpK (Q39V17)
- Geobacter sp. (strain M21): glpK (C6E1L8)
- Geobacter sulfurreducens (strain ATCC 51573 / DSM 12127 / PCA): glpK (Q749I1)
- Gillisella ampelina (strain ATCC BAA-846 / DSM 112012 / S4) (Agrobacterium vitis): glpK (B9JZR4)
- Gloeobacter violaceus (strain ATCC 29082 / PCC 7421): glpK (Q7NJT1)
- Gluconobacter oxydans (strain 621H) (Gluconobacter suboxydans): glpK (Q5FP70)
- Haemophilus influenzae (strain 86-028NP): glpK (Q4QMM7)
- Haemophilus influenzae (strain ATCC 51907 / DSM 11121 / KW20 / Rd): glpK (P44400)
- Haemophilus influenzae (strain PittEE): glpK (A5UE44)
- Haemophilus influenzae (strain PittGG): glpK (A5UHH7)
- Halalkalibacterium halodurans (strain ATCC BAA-125 / DSM 18197 / FERM 7344 / JCM 9153 / C-125) (Bacillus halodurans): glpK (Q9KDW8)
- Haloarcula marismortui (strain ATCC 43049 / DSM 3752 / JCM 8966 / VKM B-1809) (Halobacterium marismortui): glpK (Q5V4I4)
- Halobacterium salinarum (strain ATCC 29341 / DSM 671 / R1): glpK (B0R6S2)
- Halobacterium salinarum (strain ATCC 700922 / JCM 11081 / NRC-1) (Halobacterium halobium): glpK (Q9HNS5)
- Haloferax volcanii (strain ATCC 29605 / DSM 3757 / JCM 8879 / NBRC 14742 / NCIMB 2012 / VKM B-1768 / DS2) (Halobacterium volcanii): glpK (D4GYI5)
- Haloquadratum walsbyi (strain DSM 16790 / HBSQ001): glpK (Q18JE8)
- Halorhodospira halophila (strain DSM 244 / SL1) (Ectothiorhodospira halophila (strain DSM 244 / SL1)): glpK (A1WT61)
- Halothermothrix orenii (strain H 168 / OCM 544 / DSM 9562): glpK (B8CW97)
- Herminiimonas arsenicoxydans: glpK (A4G1Q7)
- Homo sapiens (Human): GK2 (Q14410), GK3 (Q14409), GK5 (Q6ZS86), GK (P32189)
- Janthinobacterium sp. (strain Marseille) (Minibacterium massiliensis): glpK (A6SUL1)
- Klebsiella pneumoniae subsp. pneumoniae (strain ATCC 700721 / MGH 78578): glpK (A6TFR2)
- Klebsiella variicola (strain 342) (Klebsiella pneumoniae): glpK (B5XTD4)
- Koribacter versatilis (strain Ellin345): glpK (Q1IMB2)
- Lachnoclostridium phytofermentans (strain ATCC 700394 / DSM 18823 / ISDg) (Clostridium phytofermentans): glpK (A9KQC2)
- Lactiplantibacillus plantarum (strain ATCC BAA-793 / NCIMB 8826 / WCFS1) (Lactobacillus plantarum): glpK1 (Q88ZF1), glpK2 (Q88YD9)
- Lactobacillus acidophilus (strain ATCC 700396 / NCK56 / N2 / NCFM): glpK (Q5FHZ6)
- Lactobacillus delbrueckii subsp. bulgaricus (strain ATCC BAA-365 / Lb-18): glpK (Q047N5)
- Lactococcus lactis subsp. lactis (strain IL1403) (Streptococcus lactis): glpK (Q9CG64)
- Latilactobacillus sakei subsp. sakei (strain 23K) (Lactobacillus sakei subsp. sakei): glpK (Q38XX6)
- Leifsonia xyli subsp. xyli (strain CTCB07): glpK (Q6AGR0)
- Leptospira biflexa serovar Patoc (strain Patoc 1 / ATCC 23582 / Paris): glpK (B0SPA9)
- Leptospira biflexa serovar Patoc (strain Patoc 1 / Ames): glpK (B0SG67)
- Leptothrix cholodnii (strain ATCC 51168 / LMG 8142 / SP-6) (Leptothrix discophora (strain SP-6)): glpK (B1Y1L9)
- Ligilactobacillus salivarius (strain UCC118) (Lactobacillus salivarius): glpK (Q1WVJ0)
- Limosilactobacillus reuteri (strain DSM 20016) (Lactobacillus reuteri): glpK (A5VKE8)
- Limosilactobacillus reuteri subsp. reuteri (strain JCM 1112) (Lactobacillus reuteri): glpK (B2G7U6)
- Listeria innocua serovar 6a (strain ATCC BAA-680 / CLIP 11262): glpK (Q92BH6)
- Listeria monocytogenes serotype 4a (strain HCC23): glpK (B8DHL0)
- Listeria monocytogenes serotype 4b (strain CLIP80459): glpK (C1KVI5)
- Listeria monocytogenes serotype 4b (strain F2365): glpK (Q71ZD2)
- Listeria monocytogenes serovar 1/2a (strain ATCC BAA-679 / EGD-e): glpK (Q8Y6Z2)
- Listeria welshimeri serovar 6b (strain ATCC 35897 / DSM 20650 / CCUG 15529 / CIP 8149 / NCTC 11857 / SLCC 5334 / V8): glpK (A0AIY7)
- Macaca fascicularis (Crab-eating macaque) (Cynomolgus monkey): GK2 (Q4R4D5)
- Macrococcoides caseolyticum (strain JCSC5402) (Macrococcus caseolyticus): glpK (B9EBI8)
- Malacoplasma penetrans (strain HF-2) (Mycoplasma penetrans): glpK (Q8EVD0)
- Maridesulfovibrio salexigens (strain ATCC 14822 / DSM 2638 / NCIMB 8403 / VKM B-1763) (Desulfovibrio salexigens): glpK (C6C1M7)
- Marinobacter nauticus (strain ATCC 700491 / DSM 11845 / VT8) (Marinobacter aquaeolei): glpK (A1U326)
- Marinomonas sp. (strain MWYL1): glpK (A6W2C1)
- Mesorhizobium japonicum (strain LMG 29417 / CECT 9101 / MAFF 303099) (Mesorhizobium loti (strain MAFF 303099)): glpK (Q98M73)
- Methylibium petroleiphilum (strain ATCC BAA-1232 / LMG 22953 / PM1): glpK (A2SM29)
- Methylobacterium nodulans (strain LMG 21967 / CNCM I-2342 / ORS 2060): glpK (B8IKN3)
- Methylobacterium radiotolerans (strain ATCC 27329 / DSM 1819 / JCM 2831 / NBRC 15690 / NCIMB 10815 / 0-1): glpK (B1LWN6)
- Methylorubrum extorquens (strain CM4 / NCIMB 13688) (Methylobacterium extorquens): glpK (B7KN92)
- Methylorubrum extorquens (strain PA1) (Methylobacterium extorquens): glpK (A9W8T7)
- Methylorubrum populi (strain ATCC BAA-705 / NCIMB 13946 / BJ001) (Methylobacterium populi): glpK (B1ZGW7)
- Mus musculus (Mouse): Gk2 (Q9WU65), Gk5 (Q8BX05), Gk (Q64516)
- Mycobacterium leprae (strain TN): glpK (Q9CB81)
- Mycobacterium tuberculosis (strain ATCC 25177 / H37Ra): glpK (A5U920)
- Mycobacterium tuberculosis (strain ATCC 25618 / H37Rv): glpK (P9WPK1)
- Mycobacterium tuberculosis (strain CDC 1551 / Oshkosh): glpK (P9WPK0)
- Mycobacteroides abscessus (strain ATCC 19977 / DSM 44196 / CCUG 20993 / CIP 104536 / JCM 13569 / NCTC 13031 / TMC 1543 / L948) (Mycobacterium abscessus): glpK (B1MFT1)
- Mycolicibacterium gilvum (strain PYR-GCK) (Mycobacterium gilvum (strain PYR-GCK)): glpK (A4T5Y1)
- Mycolicibacterium vanbaalenii (strain DSM 7251 / JCM 13017 / BCRC 16820 / KCTC 9966 / NRRL B-24157 / PYR-1) (Mycobacterium vanbaalenii): glpK (A1TGD7)
- Mycoplasma capricolum subsp. capricolum (strain California kid / ATCC 27343 / NCTC 10154): glpK (Q2SSQ8)
- Mycoplasma mycoides subsp. mycoides SC (strain CCUG 32753 / NCTC 10114 / PG1): glpK (Q6MTY7)
- Mycoplasmoides gallisepticum (strain R(low / passage 15 / clone 2)) (Mycoplasma gallisepticum): glpK (Q7NC65)
- Mycoplasmoides genitalium (strain ATCC 33530 / DSM 19775 / NCTC 10195 / G37) (Mycoplasma genitalium): glpK (P47284)
- Mycoplasmoides pneumoniae (strain ATCC 29342 / M129 / Subtype 1) (Mycoplasma pneumoniae): glpK (P75064)
- Mycoplasmopsis pulmonis (strain UAB CTIP) (Mycoplasma pulmonis): glpK (Q98QY9)
- Myxococcus xanthus (strain DK1622): glpK (Q1CXI5)
- Natranaerobius thermophilus (strain ATCC BAA-1301 / DSM 18059 / JW/NM-WN-LF): glpK (B2A2C4)
- Nitratidesulfovibrio vulgaris (strain ATCC 29579 / DSM 644 / CCUG 34227 / NCIMB 8303 / VKM B-1760 / Hildenborough) (Desulfovibrio vulgaris): glpK (Q726H4)
- Nitratidesulfovibrio vulgaris (strain DP4) (Desulfovibrio vulgaris): glpK (A1VA10)
- Nitratidesulfovibrio vulgaris (strain DSM 19637 / Miyazaki F) (Desulfovibrio vulgaris): glpK (B8DL62)
- Nitrobacter hamburgensis (strain DSM 10229 / NCIMB 13809 / X14): glpK (Q1QR91)
- Nitrosomonas eutropha (strain DSM 101675 / C91 / Nm57): glpK (Q0AEC9)
- Nocardia farcinica (strain IFM 10152): glpK (Q5Z175)
- Nostoc sp. (strain PCC 7120 / SAG 25.82 / UTEX 2576): glpK (Q8YW05)
- Oceanobacillus iheyensis (strain DSM 14371 / CIP 107618 / JCM 11309 / KCTC 3954 / HTE831): glpK (Q8ENK7)
- Oleidesulfovibrio alaskensis (strain ATCC BAA-1058 / DSM 17464 / G20) (Desulfovibrio alaskensis): glpK (Q316D5)
- Paenarthrobacter aurescens (strain TC1): glpK (A1R6X6)
- Parabacteroides distasonis (strain ATCC 8503 / DSM 20701 / CIP 104284 / JCM 5825 / NCTC 11152): glpK (A6LCZ1)
- Paraburkholderia phymatum (strain DSM 17167 / CIP 108236 / LMG 21445 / STM815) (Burkholderia phymatum): glpK (B2JD95)
- Paraburkholderia phytofirmans (strain DSM 17436 / LMG 22146 / PsJN) (Burkholderia phytofirmans): glpK (B2SYH7)
- Paraburkholderia xenovorans (strain LB400): glpK (Q13UE3)
- Paracidovorax citrulli (strain AAC00-1) (Acidovorax citrulli): glpK (A1TJR8)
- Pasteurella multocida (strain Pm70): glpK (P57944)
- Pediococcus pentosaceus (strain ATCC 25745 / CCUG 21536 / LMG 10740 / 183-1w): glpK (Q03DS8)
- Petrotoga mobilis (strain DSM 10674 / SJ95): glpK (A9BJ81)
- Photorhabdus laumondii subsp. laumondii (strain DSM 15139 / CIP 105565 / TT01) (Photorhabdus luminescens subsp. laumondii): glpK (Q7MYB6)
- Polaromonas naphthalenivorans (strain CJ2): glpK (A1VJ23)
- Polaromonas sp. (strain JS666 / ATCC BAA-500): glpK (Q12GA2)
- Pseudarthrobacter chlorophenolicus (strain ATCC 700700 / DSM 12829 / CIP 107037 / JCM 12360 / KCTC 9906 / NCIMB 13794 / A6) (Arthrobacter chlorophenolicus): glpK (B8H8T1)
- Pseudoalteromonas atlantica (strain T6c / ATCC BAA-1087): glpK (Q15Q03)
- Pseudomonas aeruginosa (strain ATCC 15692 / DSM 22644 / CIP 104116 / JCM 14847 / LMG 12228 / 1C / PRS 101 / PAO1): glpK1 (Q9HY41), glpK2 (Q51390)
- Pseudomonas entomophila (strain DSM 28517 / CCUG 61470 / CECT 7985 / L48): glpK (Q1IE16)
- Pseudomonas fluorescens (strain ATCC BAA-477 / NRRL B-23932 / Pf-5): glpK (Q4K734)
- Pseudomonas fluorescens (strain Pf0-1): glpK (Q3K7I5)
- Pseudomonas fluorescens (strain SBW25): glpK (C3KBM0)
- Pseudomonas putida (strain ATCC 47054 / DSM 6125 / CFBP 8728 / NCIMB 11950 / KT2440): glpK (Q88NX8)
- Pseudomonas putida (strain ATCC 700007 / DSM 6899 / JCM 31910 / BCRC 17059 / LMG 24140 / F1): glpK (A5VZG7)
- Pseudomonas putida (strain GB-1): glpK (B0KUG0)
- Pseudomonas savastanoi pv. phaseolicola (strain 1448A / Race 6) (Pseudomonas syringae pv. phaseolicola (strain 1448A / Race 6)): glpK (Q48F01)
- Pseudomonas syringae pv. syringae (strain B728a): glpK (Q4ZPI7)
- Pseudomonas syringae pv. tomato (strain ATCC BAA-871 / DC3000): glpK (Q87XL0)
- Pseudomonas tolaasii: glpK (O87924)
- Pseudothermotoga lettingae (strain ATCC BAA-301 / DSM 14385 / NBRC 107922 / TMO) (Thermotoga lettingae): glpK (A8F679)
- Psychromonas ingrahamii (strain DSM 17664 / CCUG 51855 / 37): glpK (A1SZE1)
- Pyrococcus abyssi (strain GE5 / Orsay): glpK (Q9V207)
- Pyrococcus furiosus (strain ATCC 43587 / DSM 3638 / JCM 8422 / Vc1): glpK (Q8TZI8)
- Ralstonia nicotianae (strain ATCC BAA-1114 / GMI1000) (Ralstonia solanacearum): glpK (Q8XUY1)
- Ralstonia pickettii (strain 12J): glpK (B2UF87)
- Rattus norvegicus (Rat): Gk (Q63060)
- Renibacterium salmoninarum (strain ATCC 33209 / DSM 20767 / JCM 11484 / NBRC 15589 / NCIMB 2235): glpK (A9WS93)
- Rhizobium meliloti (strain 1021) (Ensifer meliloti) (Sinorhizobium meliloti): glpK (O86033)
- Rhizobium rhizogenes (strain K84 / ATCC BAA-868) (Agrobacterium radiobacter): glpK (B9J7X6)
- Rhizorhabdus wittichii (strain DSM 6014 / CCUG 31198 / JCM 15750 / NBRC 105917 / EY 4224 / RW1) (Sphingomonas wittichii): glpK (A5VE44)
- Rhodopirellula baltica (strain DSM 10527 / NCIMB 13988 / SH1): glpK (Q7UTP4)
- Rhodopseudomonas palustris (strain ATCC BAA-98 / CGA009): glpK (Q6N3I8)
- Rhodopseudomonas palustris (strain BisA53): glpK (Q07K31)
- Rhodopseudomonas palustris (strain BisB5): glpK (Q133H2)
- Rhodopseudomonas palustris (strain HaA2): glpK (Q2IZ89)
- Rhodopseudomonas palustris (strain TIE-1): glpK (B3QH88)
- Rhodospirillum centenum (strain ATCC 51521 / SW): glpK (B6IQI0)
- Rhodospirillum rubrum (strain ATCC 11170 / ATH 1.1.1 / DSM 467 / LMG 4362 / NCIMB 8255 / S1): glpK (Q2RST6)
- Rippkaea orientalis (strain PCC 8801 / RF-1) (Cyanothece sp. (strain PCC 8801)): glpK (B7K2C0)
- Roseiflexus sp. (strain RS-1): glpK (A5UU55)
- Roseobacter denitrificans (strain ATCC 33942 / OCh 114) (Erythrobacter sp. (strain OCh 114)) (Roseobacter denitrificans): glpK (Q165D5)
- Ruegeria pomeroyi (strain ATCC 700808 / DSM 15171 / DSS-3) (Silicibacter pomeroyi): glpK (Q5LWR1)
- Saccharolobus islandicus (strain L.S.2.15 / Lassen #1) (Sulfolobus islandicus): glpK (C3MP45)
- Saccharolobus islandicus (strain M.14.25 / Kamchatka #1) (Sulfolobus islandicus): glpK (C3MUZ1)
- Saccharolobus islandicus (strain M.16.27) (Sulfolobus islandicus): glpK (C3N2M3)
- Saccharolobus islandicus (strain M.16.4 / Kamchatka #3) (Sulfolobus islandicus): glpK (C4KEH1)
- Saccharolobus islandicus (strain Y.G.57.14 / Yellowstone #1) (Sulfolobus islandicus): glpK (C3NAM2)
- Saccharolobus solfataricus (strain ATCC 35092 / DSM 1617 / JCM 11322 / P2) (Sulfolobus solfataricus): glpK1 (Q97XW1), glpK2 (P95907)
- Saccharomyces cerevisiae (strain ATCC 204508 / S288c) (Baker's yeast): GUT1 (P32190)
- Saccharopolyspora erythraea (strain ATCC 11635 / DSM 40517 / JCM 4748 / NBRC 13426 / NCIMB 8594 / NRRL 2338): glpK (A4FNR2)
- Salmonella agona (strain SL483): glpK (B5F0R7)
- Salmonella arizonae (strain ATCC BAA-731 / CDC346-86 / RSK2980): glpK (A9MI40)
- Salmonella choleraesuis (strain SC-B67): glpK (Q57HD1)
- Salmonella dublin (strain CT_02021853): glpK (B5FPT4)
- Salmonella enteritidis PT4 (strain P125109): glpK (B5QXL5)
- Salmonella gallinarum (strain 287/91 / NCTC 13346): glpK (B5RF85)
- Salmonella heidelberg (strain SL476): glpK (B4TCM2)
- Salmonella newport (strain SL254): glpK (B4T0T2)
- Salmonella paratyphi A (strain AKU_12601): glpK (B5BJK3)
- Salmonella paratyphi A (strain ATCC 9150 / SARB42): glpK (Q5PIS3)
- Salmonella paratyphi B (strain ATCC BAA-1250 / SPB7): glpK (A9MZH4)
- Salmonella paratyphi C (strain RKS4594): glpK (C0Q436)
- Salmonella schwarzengrund (strain CVM19633): glpK (B4TPU7)
- Salmonella typhi: glpK (Q8Z2Y6)
- Salmonella typhimurium (strain LT2 / SGSC1412 / ATCC 700720): glpK (Q8ZKP3)
- Shewanella amazonensis (strain ATCC BAA-1098 / SB2B): glpK (A1S2E6)
- Shewanella baltica (strain OS155 / ATCC BAA-1091): glpK (A3CZL0)
- Shewanella baltica (strain OS185): glpK (A6WIC0)
- Shewanella baltica (strain OS195): glpK (A9KY18)
- Shewanella baltica (strain OS223): glpK (B8E4K9)
- Shewanella frigidimarina (strain NCIMB 400): glpK (Q07WH4)
- Shewanella halifaxensis (strain HAW-EB4): glpK (B0TQM6)
- Shewanella loihica (strain ATCC BAA-1088 / PV-4): glpK (A3QIN4)
- Shewanella oneidensis (strain ATCC 700550 / JCM 31522 / CIP 106686 / LMG 19005 / NCIMB 14063 / MR-1): glpK (Q8E9N7)
- Shewanella pealeana (strain ATCC 700345 / ANG-SQ1): glpK (A8H995)
- Shewanella piezotolerans (strain WP3 / JCM 13877): glpK (B8CM45)
- Shewanella putrefaciens (strain CN-32 / ATCC BAA-453): glpK (A4Y2M5)
- Shewanella sediminis (strain HAW-EB3): glpK (A8FQ89)
- Shewanella sp. (strain ANA-3): glpK (A0L1Q5)
- Shewanella sp. (strain MR-4): glpK (Q0HE70)
- Shewanella sp. (strain MR-7): glpK (Q0HZS9)
- Shewanella sp. (strain W3-18-1): glpK (A1REY5)
- Shewanella woodyi (strain ATCC 51908 / MS32): glpK (B1KKY8)
- Shigella boydii serotype 18 (strain CDC 3083-94 / BS512): glpK (B2TWC2)
- Shigella boydii serotype 4 (strain Sb227): glpK (Q31U64)
- Shigella dysenteriae serotype 1 (strain Sd197): glpK (Q32A92)
- Shigella flexneri: glpK (Q7UB84)
- Sinorhizobium fredii (strain NBRC 101917 / NGR234): glpK (C3MG71)
- Solibacter usitatus (strain Ellin6076): glpK (Q01V13)
- Solidesulfovibrio magneticus (strain ATCC 700980 / DSM 13731 / RS-1) (Desulfovibrio magneticus): glpK (C4XGV9)
- Staphylococcus aureus (strain COL): glpK (Q5HGD2)
- Staphylococcus aureus (strain JH1): glpK (A6U1B8)
- Staphylococcus aureus (strain JH9): glpK (A5ISI2)
- Staphylococcus aureus (strain MRSA252): glpK (Q6GHD5)
- Staphylococcus aureus (strain MSSA476): glpK (Q6G9R3)
- Staphylococcus aureus (strain MW2): glpK (Q8NWX7)
- Staphylococcus aureus (strain Mu3 / ATCC 700698): glpK (A7X1U3)
- Staphylococcus aureus (strain Mu50 / ATCC 700699): glpK (P63741)
- Staphylococcus aureus (strain N315): glpK (P99113)
- Staphylococcus aureus (strain NCTC 8325 / PS 47): glpK (Q2FYZ5)
- Staphylococcus aureus (strain Newman): glpK (A6QGJ8)
- Staphylococcus aureus (strain USA300 / TCH1516): glpK (A8Z1X0)
- Staphylococcus aureus (strain USA300): glpK (Q2FHD9)
- Staphylococcus aureus (strain bovine RF122 / ET3-1): glpK (Q2YXR6)
- Staphylococcus epidermidis (strain ATCC 12228 / FDA PCI 1200): glpK (Q8CSS0)
- Staphylococcus epidermidis (strain ATCC 35984 / DSM 28319 / BCRC 17069 / CCUG 31568 / BM 3577 / RP62A): glpK (Q5HPP1)
- Staphylococcus haemolyticus (strain JCSC1435): glpK (Q4L607)
- Staphylococcus saprophyticus subsp. saprophyticus (strain ATCC 15305 / DSM 20229 / NCIMB 8711 / NCTC 7292 / S-41): glpK (Q49X93)
- Stenotrophomonas maltophilia (strain K279a): glpK (B2FI02)
- Stenotrophomonas maltophilia (strain R551-3): glpK (B4SJT3)
- Streptococcus agalactiae serotype III (strain NEM316): glpK (Q8E794)
- Streptococcus agalactiae serotype Ia (strain ATCC 27591 / A909 / CDC SS700): glpK (Q3K3A6)
- Streptococcus agalactiae serotype V (strain ATCC BAA-611 / 2603 V/R): glpK (Q8E1T0)
- Streptococcus gordonii (strain Challis / ATCC 35105 / BCRC 15272 / CH1 / DL1 / V288): glpK (A8AVX5)
- Streptococcus pneumoniae (strain 70585): glpK (C1CBG2)
- Streptococcus pneumoniae (strain ATCC 700669 / Spain 23F-1): glpK (B8ZQ22)
- Streptococcus pneumoniae (strain ATCC BAA-255 / R6): glpK (P63743)
- Streptococcus pneumoniae (strain CGSP14): glpK (B2INK5)
- Streptococcus pneumoniae (strain Hungary19A-6): glpK (B1I9Z6)
- Streptococcus pneumoniae (strain JJA): glpK (C1CHI6)
- Streptococcus pneumoniae (strain P1031): glpK (C1CNF8)
- Streptococcus pneumoniae (strain Taiwan19F-14): glpK (C1CUA3)
- Streptococcus pneumoniae serotype 19F (strain G54): glpK (B5E3S7)
- Streptococcus pneumoniae serotype 2 (strain D39 / NCTC 7466): glpK (Q04HZ0)
- Streptococcus pneumoniae serotype 4 (strain ATCC BAA-334 / TIGR4): glpK (P63742)
- Streptococcus pyogenes serotype M1: glpK (Q99YI7)
- Streptococcus pyogenes serotype M12 (strain MGAS2096): glpK (Q1JAF2)
- Streptococcus pyogenes serotype M12 (strain MGAS9429): glpK (Q1JKK3)
- Streptococcus pyogenes serotype M18 (strain MGAS8232): glpK (Q8NZW9)
- Streptococcus pyogenes serotype M2 (strain MGAS10270): glpK (Q1JFJ5)
- Streptococcus pyogenes serotype M28 (strain MGAS6180): glpK (Q48RX6)
- Streptococcus pyogenes serotype M3 (strain ATCC BAA-595 / MGAS315): glpK (P0DA16)
- Streptococcus pyogenes serotype M3 (strain SSI-1): glpK (P0DA17)
- Streptococcus pyogenes serotype M4 (strain MGAS10750): glpK (Q1J5E4)
- Streptococcus pyogenes serotype M49 (strain NZ131): glpK (B5XMM6)
- Streptococcus pyogenes serotype M5 (strain Manfredo): glpK (A2RD27)
- Streptococcus pyogenes serotype M6 (strain ATCC BAA-946 / MGAS10394): glpK (Q5XAJ9)
- Streptococcus sanguinis (strain SK36): glpK (A3CPV3)
- Streptococcus uberis (strain ATCC BAA-854 / 0140J): glpK (B9DV90)
- Streptomyces avermitilis (strain ATCC 31267 / DSM 46492 / JCM 5070 / NBRC 14893 / NCIMB 12804 / NRRL 8165 / MA-4680): glpK1 (Q828K5), glpK2 (Q827G1), glpK3 (Q826J2)
- Streptomyces coelicolor (strain ATCC BAA-471 / A3(2) / M145): glpK1 (Q9RJM2), glpK2 (Q9ADA7)
- Streptomyces griseus: glpK (P25013)
- Sulfolobus acidocaldarius (strain ATCC 33909 / DSM 639 / JCM 8929 / NBRC 15157 / NCIMB 11770): glpK1 (Q4J9R1), glpK2 (Q4J7A3)
- Symbiobacterium thermophilum (strain DSM 24528 / JCM 14929 / IAM 14863 / T): glpK (Q67Q63)
- Synechocystis sp. (strain ATCC 27184 / PCC 6803 / Kazusa): glpK (P74260)
- Thermoanaerobacter pseudethanolicus (strain ATCC 33223 / 39E) (Clostridium thermohydrosulfuricum): glpK (B0K754)
- Thermoanaerobacter sp. (strain X514): glpK (B0K643)
- Thermococcus gammatolerans (strain DSM 15229 / JCM 11827 / EJ3): glpK (C5A1M3)
- Thermococcus kodakarensis (strain ATCC BAA-918 / JCM 12380 / KOD1) (Pyrococcus kodakaraensis (strain KOD1)): glpK (O93623)
- Thermococcus onnurineus (strain NA1): glpK (B6YT00)
- Thermotoga maritima (strain ATCC 43589 / DSM 3109 / JCM 10099 / NBRC 100826 / MSB8): glpK1 (Q9X049), glpK2 (Q9X1E4)
- Thermus aquaticus: glpK (Q9WX53)
- Thermus brockianus: glpK (Q9X6C9)
- Thermus thermophilus: glpK (O66131)
- Treponema denticola (strain ATCC 35405 / DSM 14222 / CIP 103919 / JCM 8153 / KCTC 15104): glpK (Q73LE9)
- Trichlorobacter lovleyi (strain ATCC BAA-1151 / DSM 17278 / SZ) (Geobacter lovleyi): glpK (B3E6Z6)
- Trichodesmium erythraeum (strain IMS101): glpK (Q10Y19)
- Trichormus variabilis (strain ATCC 29413 / PCC 7937) (Anabaena variabilis): glpK (Q3M3M2)
- Trypanosoma brucei brucei: GK (Q9NJP9)
- Variovorax paradoxus (strain S110): glpK (C5CSQ9)
- Verminephrobacter eiseniae (strain EF01-2): glpK (A1WKB4)
- Vibrio atlanticus (strain LGP32) (Vibrio splendidus (strain Mel32)): glpK (B7VQ85)
- Vibrio campbellii (strain ATCC BAA-1116): glpK (A7N1R1)
- Vibrio cholerae serotype O1 (strain ATCC 39315 / El Tor Inaba N16961): glpK (Q9KLJ9)
- Vibrio cholerae serotype O1 (strain ATCC 39541 / Classical Ogawa 395 / O395): glpK (A5EZR2)
- Vibrio cholerae serotype O1 (strain M66-2): glpK (C3LW10)
- Vibrio parahaemolyticus serotype O3:K6 (strain RIMD 2210633): glpK (Q87M72)
- Vibrio vulnificus (strain CMCP6): glpK (Q8DBM6)
- Vibrio vulnificus (strain YJ016): glpK (Q7MI93)
- Xanthobacter versatilis: glpK (A7IJ56)
- Xanthomonas campestris pv. campestris (strain 8004): glpK (Q4UZR8)
- Xanthomonas campestris pv. campestris (strain ATCC 33913 / DSM 3586 / NCPPB 528 / LMG 568 / P 25): glpK (Q8PDI0)
- Xanthomonas campestris pv. campestris (strain B100): glpK (B0RMN0)
- Xanthomonas citri pv. citri (strain 306): glpK (Q8PQG7)
- Xanthomonas euvesicatoria pv. vesicatoria (strain 85-10) (Xanthomonas campestris pv. vesicatoria): glpK (Q3BYR0)
- Xenopus laevis (African clawed frog): gk5 (Q6GP95)
- Xylella fastidiosa (strain 9a5c): glpK (Q9PB76)
- Xylella fastidiosa (strain M12): glpK (B0U3F2)
- Xylella fastidiosa (strain M23): glpK (B2I618)
- Xylella fastidiosa (strain Temecula1 / ATCC 700964): glpK (Q87BZ2)

This is EC 2.7.1.30, glycerol kinase.
Other names: glycerokinase
Class: Transferases (EC 2.-.-.-) > Transferring phosphorus-containing groups (EC 2.7.-.-) > Phosphotransferases with an alcohol group as acceptor (EC 2.7.1.-)
Comments:
- Glycerone and L-glyceraldehyde can act as acceptors.
- UTP (and, in the case of the Saccharomyces cerevisiae enzyme, ITP and GTP) can act as donors.
